# DACH1 (dachshund family transcription factor 1)

Organism: Homo sapiens
Source: TRRUST v2
Content: regulatory links found by sentence-based text mining and checked by hand

Repressed targets (2):
- FOS (Fos proto-oncogene, AP-1 transcription factor subunit): PMID 17182846
- TNFSF11 (TNF superfamily member 11): PMID 17891780

Targets, direction not stated (1):
- PELP1 (proline, glutamate and leucine rich protein 1): PMID 19605405
